MNXR182920: S-Adenosyl-L-methionine:amine N-methyltransferase

Reaction: S-adenosyl-L-homocysteine + a methylated primary amine = a substituted amine + S-adenosyl-L-methionine
Not balanced or not checked.
Compounds:
- S-adenosyl-L-homocysteine (MNXM1102167; chebi:57856), C14H20N6O5S, charge 0, SMILES NC1=NC=NC2=C1N=CN2[C@@H]1O[C@H](CSCC[C@H]([NH3+])C(=O)[O-])[C@@H](O)[C@H]1O
- a methylated primary amine (MNXM737178; chebi:131823), CH5N*, charge 1, SMILES [*][NH2+]C
- a substituted amine (MNXM12468; metacycM:SUBSTITUTED-AMINE), H5N*, charge 0, SMILES [H]N([H])[*]([H])([H])[H]
- S-adenosyl-L-methionine (MNXM1363767; chebi:59789), C15H23N6O5S, charge 1, SMILES C[S+](CC[C@H]([NH3+])C(=O)[O-])C[C@H]1O[C@@H](N2C=NC3=C2N=CN=C3N)[C@H](O)[C@@H]1O

The same reaction in each source database:
- ModelSEED rxn39364 (S-Adenosyl-L-methionine:amine N-methyltransferase): S-Adenosyl-L-methionine + Substituted amine = S-Adenosyl-homocysteine + H+ + Methylated amine
